A KEGG ortholog group

[Pathways]
* Virion - Bacteriophage lambda (map03258)

[Functional classification]
* KEGG Orthology (KO) > Brite Hierarchies > Viral protein families > Viral proteins
* Viral proteins > dsDNA viruses (phages) > Escherichia phage

Name of this ortholog: Enterobacteria phage tail tube protein
KEGG ortholog K26969
Symbol: V

[References]
* Katsura I. Mechanism of length determination in bacteriophage lambda tails. Adv Biophys 26:1-18 (1990) PMID:2150582
